Caption: Unigenes involved in the flavonoid biosynthetic pathway in C. sinensis leaves.
Paper: De novo assembly and transcriptome characterization: novel insights into catechins biosynthesis in Camellia sinensis. Zhi-Jun Wu, et al. BMC Plant Biol. 2014;14:277. PMC4203915, F9
Pathway figure: Unigenes involved in the flavonoid biosynthetic pathway in C
